A mathematical model (Homo sapiens)

Compartments: compartment (size 1) NCIT:C94498

Species
- X_Complex: initial 0; CL:0000910; CL:0001063; NCIT:C47881
- P_Perforin: initial 0.315; UniProt S5S2F2
- C_Cancer_Uncomplexed: initial 1; CL:0001063
- T_ast: initial 1; CL:0001063
- E_CTL: initial 1; fixed; CL:0000910
- T_Cancer_Cell_Total: initial 1; fixed; CL:0001063

Reactions
1. X_Complex_Formation: C_Cancer_Uncomplexed => X_Complex
   modifier: E_CTL (raises the rate)
   rate = compartment * Function_for_X_Complex_Formation(k_1, C_Cancer_Uncomplexed, E_CTL)
2. X_Complex_Dissociation: X_Complex => C_Cancer_Uncomplexed
   rate = compartment * k_2 * X_Complex
3. X_Complex_Apoptosis: X_Complex => (nothing)
   rate = compartment * k_3 * X_Complex
   NCIT:C17557
4. P_Production: (nothing) => P_Perforin
   modifiers: E_CTL (raises the rate), C_Cancer_Uncomplexed
   rate = compartment * Function_for_P_Production(k_p, E_CTL, k_m_1, k_m_2, C_Cancer_Uncomplexed)
5. P_Apoptosis_Perforin: P_Perforin + C_Cancer_Uncomplexed => (nothing)
   rate = compartment * k_4 * P_Perforin * C_Cancer_Uncomplexed
   NCIT:C17557
6. C_Growth: (nothing) => C_Cancer_Uncomplexed
   rate = compartment * Function_for_C_Growth(k, C_Cancer_Uncomplexed)
   NCIT:C18081
7. C_Carrying_Capacity_Limit: C_Cancer_Uncomplexed => (nothing)
   rate = compartment * Function_for_C_Carrying_Capacity_Limit(k_5, C_Cancer_Uncomplexed)
   GO:0035212
8. T_Growth: (nothing) => T_ast
   rate = compartment * Function_for_T_Growth(k, T_ast)
   NCIT:C18081
9. T_Carrying_Capacity_Limit: T_ast => (nothing)
   rate = compartment * Function_for_C_Carrying_Capacity_Limit(k_5, T_ast)
   GO:0035212

Rules and equations
- E_CTL = ModelValue_11 - X_Complex
- T_Cancer_Cell_Total = C_Cancer_Uncomplexed + X_Complex
- Perc_Lysis = 100 * (T_ast - T_Cancer_Cell_Total) / T_ast
- P_10 = 10 * P_Perforin
- X_1000 = X_Complex * 1000

Functions
- Function_for_T_Growth(k, T) = k * T
- Function_for_X_Complex_Formation(k1, C, E) = k1 * C * E
- Function_for_C_Carrying_Capacity_Limit(k_5, C) = k_5 * C^2
- Function_for_P_Production(k_p, E, k_m_1, k_m_2, C) = k_p * E / ((k_m_1 + E) * k_m_2 * C)
- Function_for_C_Growth(k, C) = k * C

Parameters
k = 0.035; k_1 = 0.0001; k_2 = 0.0001; k_3 = 0.0001; k_4 = 3; k_5 = 0.003; k_6 = 0.63; k_p = 0.097; k_m = 1; k_m_1 = 2.2; k_m_2 = 80; E_init = 1
ModelValue_11 (Initial for E_init) = 1

Initial assignments
- ModelValue_11 = E_init

This is Galante2012 - B7-H1 and a Mathematical Model for Cytotoxic T Cell and Tumor Cell Interaction (BioModels BIOMD0000000812).

Organism: Homo sapiens
Publication: PMID 21656310
Annotated as: GO:0012501

This is a mathematical model that describes the interactions between cytotoxic T cells and tumor cells as influenced by B7-H1 (PD-L1) activity, with a focus on how B7-H1 affects cancer cells apoptosis.